1,4-galactarolactone (cpd33909) in ModelSEED biochemistry

formula C6H7O7, charge -1, mass 191.117; SMILES O=C([O-])C(O)[C@@H]1OC(=O)[C@H](O)[C@H]1O; InChIKey XECPAIJNBXCOBO-LYEVXEPXSA-M

Synonyms: D-galactaro-1,4-lactone; D-saccharic acid 1,4-lactone; galactaro-1,4-lactone

MetaCyc CPD-16522

Formed in:
- 1,5-galactarolactone <=> 1,4-galactarolactone (rxn41414, EC 5.4.1.4)
Consumed in:
- H2O + 1,4-galactarolactone => H+ + D-Mucic acid (rxn45153)
- 1,4-galactarolactone => H+ + 5-Dehydro-4-deoxy-D-glucarate (rxn46941)